# leucine-rich repeat and coiled-coil domain-containing protein 1
KEGG ortholog K16475
Symbol: LRRCC1, CLERC

## Functional classification
- KEGG Orthology (KO) > Brite Hierarchies > Protein families: genetic information processing > Chromosome and associated proteins
- Chromosome and associated proteins > Eukaryotic type > Centrosome formation proteins > Centriole proteins

## Genes in model organisms
- Homo sapiens (human): LRRCC1
- Mus musculus (house mouse): Lrrcc1
- Rattus norvegicus (rat): 134478919, Lrrcc1
- Danio rerio (zebrafish): lrrcc1

## References
- Muto Y et al. An evolutionarily conserved leucine-rich repeat protein CLERC is a centrosomal protein required for spindle pole integrity. Cell Cycle 7:2738-48 (2008) PMID:18728398
